HPRT1 deficiency
KEGG variant 3251v1, Homo sapiens
Type: 
Gene: HPRT1  hypoxanthine-guanine phosphoribosyltransferase

Variations
- mutations; OmimVar: 308000

Networks
- Purine salvage pathway (nt06027)

Diseases
- Lesch-Nyhan syndrome (H00194)

References
- Torres RJ and Puig JG. Hypoxanthine-guanine phosophoribosyltransferase (HPRT) deficiency: Lesch-Nyhan syndrome. Orphanet J Rare Dis 2:48 (2007) doi:10.1186/1750-1172-2-48
- Davidson BL et al. Human hypoxanthine-guanine phosphoribosyltransferase deficiency. The molecular defect in a patient with gout (HPRTAshville). J Biol Chem 264:520-5 (1989) PMID:2909537
